MNXR197031: reaction in the MetaNetX namespace

Reaction: Norcraugsodine + 2 H(+) + NADPH = NADP(+) + norbelladine
Mass and charge balanced.
EC numbers: 1.4.1.-

The same reaction in each source database:
- KEGG R11751: Norcraugsodine + NADPH + H+ <=> Norbelladine + NADP+
- ModelSEED rxn41130: NADP + Norbelladine = NADPH + 2 H+ + norcraugsodine
